Compound: Hellebrigenin 3-acetate
KEGG compound C08867

## Properties
Formula: C26H34O7
Exact mass: 458.2305
Mol weight: 458.54

## Classification
Lipids > ST  Sterol lipids > ST01 Sterols > ST0113 Bufanolides and derivatives
Phytochemical compounds > Terpenoids > Steroids > Bufanolide

## Cross-references
CAS: 4064-09-9
PubChem: 11060
ChEBI: 5644
KNApSAcK: C00003623
NIKKAJI: J78.102I
